Pathway figure: Chang qing formula ameliorates colitis-associated colorectal cancer via suppressing IL-17/NFKB/STAT3 pathway in mice as revealed by network pharmacology study
Paper: Chang qing formula ameliorates colitis-associated colorectal cancer via suppressing IL-17/NF-κB/STAT3 pathway in mice as revealed by network pharmacology study. Qihan Luo, et al. Front Pharmacol. 2022;13:893231. PMC9382085, F8
Automatic matches of the figure's words to Homo sapiens gene names (unchecked): STAT3, BAX, MMP9
Automatic matches of the figure's words to Mus musculus gene names (unchecked): Il17ra, Stat3, Bax, Mmp9

Caption: Diagram showing a hypothesized mechanism by which Chang Qing formula is effective in the treatment of colitis-associated colon cancer.
